A KEGG ortholog group

[Functional classification]
* KEGG Orthology (KO) > Not Included in Pathway or Brite > Unclassified: metabolism > Enzymes with EC numbers

This ortholog is DNA-binding protein 7.
KEGG ortholog K16640
Symbol: ssh7
EC: 3.1.27.-

[References]
* Mai VQ et al. Small abundant DNA binding proteins from the thermoacidophilic archaeon Sulfolobus shibatae constrain negative DNA supercoils. J Bacteriol 180:2560-3 (1998) PMID:9573212
* Kvaratskhelia M et al. Holliday junction resolution is modulated by archaeal chromatin components in vitro. J Biol Chem 277:2992-6 (2002) PMID:11709558
